Pathway figure: Pathway-Based Evaluation in Early Onset Colorectal Cancer Suggests Focal Adhesion and Immunosuppression along with Epithelial-Mesenchymal Transition
Paper: Pathway-Based Evaluation in Early Onset Colorectal Cancer Suggests Focal Adhesion and Immunosuppression along with Epithelial-Mesenchymal Transition. Seungyoon Nam, et al. PLoS One. 2012;7(4):e31685. PMC3322137, Figure 3
Possible Homo sapiens genes, matched automatically to the figure's text: RHOA, VASP, PTEN, CRK, BAD

Caption: If the fold-change of the cancer patient group over the healthy control group is greater than one the gene is red, otherwise green. See and for detailed information.
